Quercetin (part 1 of 11)
Rattus norvegicus, Comparative Toxicogenomics Database, MeSH D011794

Quercetin results in increased expression of mRNA:
- Abca8a, Abcb11, Ak3, Aldh7a1, Aldh9a1, Apob, Apof, Auh, C13h1orf115, C1s, Ca3, Ces1c, Cth, Cux2, Cyb5r3, Cyp2c12, Cyp2c7, Cyp2d2, Dap, Dusp1, Gsta2, Hhex, Hnrnpa2b1, Masp2, Mug1, Mug2, Onecut1, Pcbp2, Pck1, Rpl3, Sec62, Srsf5, Sult2a2, Sult2a6, Ugt1a1, Ugt1a2, Vat1 (PMID 21565894)
- Aco1, Cacng6, Cadm1, Dpysl3, Ech1, Fhl1, Gpr137b, Gypc, Hmgcs2, Igfbp3, Map2k4, Pja2, Pnkp, Sorbs1, Vps39, Xpc (PMID 17103110)
- Ace, Ankh, Ephx1, Ephx2, Fmo5, Gpx2, Kifc1, Mgll, Msh2, Mutyh, Nr1d1, Prdx6, Pten, Slc22a3, Tp53 (PMID 18095365)
- Acta2, Cnn1, Dkk2, Hey1, Myh1, Rbpj, Tagln (PMID 23117658)
- Angpt1, Bglap, Bmp2, Col1a1, Spp1, Vegfa (PMID 26053266)
- Atp7b, Derl3, Gsta1, Gstt2, Hsd3b1, Mdm2 (PMID 31201582)
- Akr1b15, Akr7a3, Gsta3, Gstp1, Gstt3 (PMID 19191009)
- Ggh, Mir125a, Mir132, Mir411, Mir484 (PMID 26432773)
- Gpx1, Gsr, Gstp1, Sod1 (PMID 23132811)
- Hsd17b3, Hsd3b2, Nr5a1 (PMID 27111109)
- Ar, Esr1 (PMID 23200735)
- Egr1, Gclc (PMID 19798679)
- Ibsp, Runx2 (PMID 17243115)
- Il1b, Tnf (PMID 25411067)
- Plat, Plau (PMID 17478321)
- Bcl2 (PMID 23281070)
- Bmi1 (PMID 24902966)
- Cat (PMID 25716194)
- Cdkn1a (PMID 14757127)
- Cebpb (PMID 20501703)
- Cftr (PMID 28431985)
- Cyp1a2 (PMID 18421621)
- Hmox1 (PMID 15118350)
- Pon1 (PMID 19141295)
- Tgfb1 (PMID 26136938)

Quercetin results in decreased expression of mRNA:
- Asb16, Atp5mf, Brap, Casp14, Ccl12, Ephx2, Hsp90ab1, Krt8, Mbd4, Nme6, Or52x1, Or9s15, Otos, Rit1, Slc25a5, Drc5, Tyms (PMID 17103110)
- Mir1, Mir125b1, Mir133b, Mir205, Mir206, Mir21, Mir216a, Mir298, Mir301a, Mir33, Mir342, Mir503, Mir505 (PMID 26432773)
- Aqp5, Aqp9, Cdh1, Cldn4, Itgb3, Muc1, Ocln, Scnn1g (PMID 28431985)
- Anxa1, Bhlhe40, Myo5c, Per2, Plcd3, Tpm1, Tsc22d3 (PMID 18095365)
- Bhmt, Cdh17, Ifi44, Pnpla5, Trmt61a (PMID 21565894)
- Slc5a5, Tg, Tpo, Tshr (PMID 24447974)
- Ahr, Bax, Casp9 (PMID 23281070)
- Ccl2, Fas, Faslg (PMID 10925121)
- Aif1, Ccl5 (PMID 10688038)
- Cxcl2, Icam1 (PMID 27525872)
- Ptgs1, Ptgs2 (PMID 19056647)
- Slc11a2, Slc40a1 (PMID 25058155)
- Sod1, Sod2 (PMID 12756520)
- Acta2 (PMID 27601294)
- Agtr1a (PMID 18356687)
- Bglap (PMID 14757127)
- Col1a1 (PMID 11749858)
- Ctnnb1 (PMID 20501703)
- Igf1 (PMID 24943009)
- Tgfb1 (PMID 15573758)
- Tm7sf2 (PMID 31201582)

Quercetin affects the expression of mRNA:
- Ak4, Akr1c14, Akr1e2, Akr7a3, Anxa8, Apln, Blvrb, Bmp3, Bnip3, Ca8, Chst14, Cyb561d1, Cyp1b1, Ddit4l, Derl3, Dgkg, Echdc3, Ednrb, Entr1, Fosl1, Gclc, Gja5, Gnao1, Gsta3, Gsta5, Gstp1, Gstt3, H1f0, Hectd1, Higd1a, Hmox1, Hnrnpa1, Hspa5, Il1rl1, Kdm5a, Klf15, Ldb2, Mgst1, Mt1a, Mt2, Nes, Nppb, Nqo1, Nr4a3, Olr1, Osgin1, Pimreg, Pla2g7, Ptgr1, Rasgrp3, Sec14l3, Selenbp1, Slc16a3, Srrm1, Srsf6, Srxn1, Strn4, Tfpi2, Tfrc, Tnc, Txnrd1, Vcam1, Zc3h6 (PMID 18178720)
- Sod1, Sod2 (PMID 11543823)
- Crh (PMID 19423323)
- Esr1 (PMID 32810592)

Quercetin results in decreased expression of protein:
- Aldoa, Anxa2, Ckb, Cs, Gapdh, Hsd11b2, Pfn1, Tagln2, Tkt, Tuba1a, Tuba1c, Tuba8, Ubb, Ugdh, Ywhae (PMID 18095365)
- Aqp5, Aqp9, Cdh1, Cldn4, Fgf1, Ihh, Msx1, Muc1, Ocln, Scnn1g (PMID 28431985)
- Slc5a5, Tg, Tpo, Tshr (PMID 24447974)
- Abcc1, Casp3, Hspb1 (PMID 19112469)
- Keap1, Nfe2l2, Sod1 (PMID 25339115)
- Cxcl2, Icam1 (PMID 27525872)
- Ncf1, Nos3 (PMID 16331104)
- Nos2, Tnf (PMID 18551111)
- Acta2 (PMID 27601294)
- Bcl2 (PMID 23281070)
- Cat (PMID 25716194)
- Ccl2 (PMID 11053056)
- Ccnd1 (PMID 9581680)
- Ctnnb1 (PMID 20501703)
- Fn1 (PMID 15573758)
- Hsp90ab1 (PMID 11318950)
- Vegfa (PMID 21362404)

Quercetin results in increased expression of protein:
- Actc1, Dync1h1 (PMID 18095365)
- Adipoq, Nos3 (PMID 18551111)
- Alpl, Vegfa (PMID 26053266)
- Bmi1, Rad51 (PMID 24902966)
- Casp3, Nos2 (PMID 25411067)
- Gnai2, Gnai3 (PMID 9590266)
- Bglap (PMID 26136938)
- Cav1 (PMID 16331104)
- Cebpb (PMID 20501703)
- Cftr (PMID 28431985)
- Egr1 (PMID 19798679)
- Gclc (PMID 25716194)
- Hmox1 (PMID 15118350)
- Nfe2l2 (PMID 16303981)

Quercetin results in decreased activity of protein:
- Cat, Gsr (PMID 10647909)
- Ada (PMID 25064450)
- Akr1b15 (PMID 18845131)
- Akr1c1 (PMID 16788056)
- Comt (PMID 20600213)
- Gpt (PMID 22535755)
- Insr (PMID 1324726)
- Mgst1 (PMID 16125204)
- Mmp2 (PMID 21362404)
- Ptgr1 (PMID 11524419)

Quercetin affects the expression of protein:
- Bcl2, Terf2, Tp53 (PMID 22000973)
- Slc22a6, Slc22a8 (PMID 24958931)
- Sod1, Sod2 (PMID 11543823)
- Nos2 (PMID 15476665)

Quercetin results in increased phosphorylation of protein:
- Akt1, Mapk1, Mapk3 (PMID 17045724)

Quercetin results in increased activity of protein:
- Cat (PMID 18547560)
- Gsr (PMID 25578686)
- Pon1 (PMID 19141295)

Quercetin binds to protein:
- Afp (PMID 23013281)
- Esr1 (PMID 19913605)

Quercetin affects the activity of protein:
- Ahr (PMID 19286049)
- Nr3c1 (PMID 19423323)

Quercetin affects the phosphorylation of protein:
- Mapk1, Mapk3 (PMID 19423323)

Quercetin results in decreased phosphorylation of protein:
- Mapk1, Mapk3 (PMID 15118350)

Quercetin results in increased expression of protein modified form:
- Mapk1, Mapk3 (PMID 20860660)

Quercetin results in increased cleavage of protein:
- Casp3 (PMID 22535755)

Quercetin affects the activity of modified form:
- Crebbp (PMID 19423323)

Quercetin metabolite results in increased expression of mRNA:
- Ibsp (PMID 17243115)

Quercetin results in increased secretion of protein:
- Ins1 (PMID 23530660)

Quercetin affects the localization of protein:
- Nfe2l2 (PMID 20554019)

Quercetin results in decreased activity of protein modified form:
- Txnrd1 (PMID 16618767)

Interactions in context:
- Quercetin inhibits the reaction [sodium arsenite results in increased expression of ABCC2 mRNA] (PMID 11408547)
- ABCG2 protein affects the export of Quercetin metabolite (PMID 15749994)
- Quercetin inhibits the reaction [Colchicine results in decreased activity of ACE protein] (PMID 18980205)
- Quercetin inhibits the reaction [Cadmium affects the activity of ACHE protein] (PMID 24952260)
- Quercetin inhibits the reaction [Cadmium Chloride results in decreased expression of ACHE mRNA] (PMID 27389774)
- Quercetin inhibits the reaction [Cadmium Chloride results in decreased expression of ACHE protein] (PMID 27389774)
- Quercetin inhibits the reaction [Cadmium Chloride results in increased activity of ACHE protein] (PMID 25064450)
- Quercetin inhibits the reaction [Chlorpyrifos results in decreased activity of ACHE protein] (PMID 30990955)
- Quercetin inhibits the reaction [Cyclophosphamide results in increased expression of ACHE protein] (PMID 37419146)
- Quercetin inhibits the reaction [Fenitrothion results in decreased activity of ACHE protein] (PMID 32034696, 33439051)
- Quercetin inhibits the reaction [Rotenone results in decreased activity of ACHE protein] (PMID 35337893)
- Quercetin inhibits the reaction [Diethylhexyl Phthalate results in decreased activity of ACP3 protein] (PMID 25882133)
- Quercetin inhibits the reaction [Carbon Tetrachloride results in increased expression of ACTA2 protein] (PMID 22989100)
- Quercetin inhibits the reaction [Dimethylnitrosamine results in increased expression of ACTA2 protein] (PMID 12956909)
- [Warfarin co-treated with Vitamin K co-treated with Quercetin] results in increased expression of ACTA2 mRNA (PMID 23117658)
- Quercetin inhibits the reaction [3,4-Dihydroxyphenylacetic Acid analog binds to ACTB protein] (PMID 19743802)
- Quercetin inhibits the reaction [Cadmium Chloride results in increased activity of ADA protein] (PMID 25064450)
- [Dietary Fats co-treated with Quercetin] affects the expression of ADIPOQ mRNA (PMID 20580672)
- Quercetin inhibits the reaction [Dietary Fats results in increased expression of ADIPOQ protein] (PMID 24622831)
- PPARG protein affects the reaction [Quercetin inhibits the reaction [AGT protein results in increased expression of FOS protein]] (PMID 24039778)
- PPARG protein affects the reaction [Quercetin inhibits the reaction [AGT protein results in increased expression of JUN protein]] (PMID 24039778)
- PPARG protein affects the reaction [Quercetin inhibits the reaction [AGT protein results in increased expression of NPPA mRNA]] (PMID 24039778)
- PPARG protein affects the reaction [Quercetin inhibits the reaction [AGT protein results in increased expression of NPPB mRNA]] (PMID 24039778)
- Quercetin analog inhibits the reaction [AGT protein results in increased expression of BAX protein] (PMID 19794523)
- Quercetin analog inhibits the reaction [AGT protein results in increased expression of CYBB mRNA] (PMID 19794523)
- Quercetin analog inhibits the reaction [AGT protein results in increased expression of NCF1 mRNA] (PMID 19794523)
- Quercetin inhibits the reaction [AGT protein results in decreased expression of PPARG protein] (PMID 24039778)
- Quercetin inhibits the reaction [AGT protein results in increased expression of FOS protein] (PMID 24039778)
- Quercetin inhibits the reaction [AGT protein results in increased expression of IL6 mRNA] (PMID 17059008)
- Quercetin inhibits the reaction [AGT protein results in increased expression of IL6 protein] (PMID 17059008)
- Quercetin inhibits the reaction [AGT protein results in increased expression of JUN protein] (PMID 24039778)
- Quercetin inhibits the reaction [AGT protein results in increased expression of NCF1 protein] (PMID 17374653)
- Quercetin inhibits the reaction [AGT protein results in increased expression of NPPA mRNA] (PMID 24039778)
- Quercetin inhibits the reaction [AGT protein results in increased expression of NPPB mRNA] (PMID 24039778)
- Quercetin inhibits the reaction [Isoproterenol results in increased expression of AGT protein] (PMID 24117263)
- Quercetin inhibits the reaction [Chlorodiphenyl (54% Chlorine) results in increased expression of AHR mRNA] (PMID 23281070)
- [Quercetin co-treated with Mycophenolic Acid] results in decreased expression of AIF1 mRNA (PMID 10688038)
- Quercetin affects the reaction [Glucose affects the localization of AIFM1 protein] (PMID 22524206)
- Quercetin inhibits the reaction [1-Methyl-4-phenylpyridinium affects the localization of AIFM1 protein] (PMID 19466539)
- 2-(4-morpholinyl)-8-phenyl-4H-1-benzopyran-4-one inhibits the reaction [Quercetin inhibits the reaction [[Dithionite co-treated with Glucose deficiency] results in decreased phosphorylation of AKT1 protein]] (PMID 21803128)
- NGF protein inhibits the reaction [Quercetin inhibits the reaction [Oxygen deficiency results in increased phosphorylation of AKT1 protein]] (PMID 26476374)
- Quercetin affects the reaction [Monocrotaline affects the expression of and affects the phosphorylation of AKT1 protein] (PMID 25460361)
- [Quercetin co-treated with Tretinoin] affects the phosphorylation of AKT1 protein (PMID 25203460)
- Quercetin inhibits the reaction [arsenite results in increased phosphorylation of AKT1 protein] (PMID 20377179)
- Quercetin inhibits the reaction [Cadmium Chloride results in decreased phosphorylation of AKT1 protein] (PMID 37460789)
- Quercetin inhibits the reaction [[Dithionite co-treated with Glucose deficiency] results in decreased phosphorylation of AKT1 protein] (PMID 21803128)
- Quercetin inhibits the reaction [Fructose results in decreased phosphorylation of AKT1 protein] (PMID 22426011)
- Quercetin inhibits the reaction [Fructose results in increased phosphorylation of AKT1 protein] (PMID 23533474)
- Quercetin inhibits the reaction [[Hydrogen Peroxide co-treated with Tretinoin] results in increased phosphorylation of AKT1 protein] (PMID 25203460)
- Quercetin inhibits the reaction [Hydrogen Peroxide results in decreased phosphorylation of AKT1 protein] (PMID 17045724)
- Quercetin inhibits the reaction [INS1 protein results in increased phosphorylation of AKT1 protein] (PMID 11306697, 17962351, 19903466)
- Quercetin inhibits the reaction [lipoteichoic acid results in increased phosphorylation of AKT1 protein] (PMID 20685402)
- Quercetin inhibits the reaction [[Methylnitrosourea co-treated with Testosterone] results in increased expression of and results in increased phosphorylation of AKT1 protein] (PMID 25164625)
- Quercetin inhibits the reaction [Monocrotaline results in increased phosphorylation of AKT1 protein] (PMID 25460361)
- Quercetin inhibits the reaction [Oxygen deficiency results in increased expression of AKT1 mRNA] (PMID 26476374)
- Quercetin inhibits the reaction [Oxygen deficiency results in increased phosphorylation of AKT1 protein] (PMID 26476374)
- Quercetin inhibits the reaction [[Streptozocin co-treated with Niacinamide] results in decreased phosphorylation of AKT1 protein] (PMID 37566541)
- Quercetin inhibits the reaction [TNF protein inhibits the reaction [INS1 protein results in increased phosphorylation of AKT1 protein]] (PMID 22713545)
- Quercetin inhibits the reaction [Vincristine results in decreased expression of AKT1 mRNA] (PMID 33038355)
- Quercetin promotes the reaction [INS1 protein results in increased phosphorylation of AKT1 protein] (PMID 22713545)
- Quercetin inhibits the reaction [Cadmium Chloride results in decreased phosphorylation of AKT2 protein] (PMID 37460789)
- Quercetin inhibits the reaction [Vincristine results in decreased expression of AKT2 mRNA] (PMID 33038355)
- Quercetin inhibits the reaction [Cadmium Chloride results in decreased phosphorylation of AKT3 protein] (PMID 37460789)
- [Quercetin co-treated with Vitamin E] inhibits the reaction [Cyclosporine results in decreased expression of ALB protein] (PMID 17927767)
- Quercetin inhibits the reaction [Acetaminophen results in decreased expression of ALB protein] (PMID 20804811)
- Quercetin inhibits the reaction [Cyclosporine results in decreased expression of ALB protein] (PMID 17927767)
- Quercetin inhibits the reaction [[Ranitidine co-treated with Diclofenac] results in decreased expression of ALB protein] (PMID 28400101)
- Quercetin inhibits the reaction [[Streptozocin co-treated with Dietary Fats] results in increased expression of ALB protein] (PMID 34922902)
- 2-(2-amino-3-methoxyphenyl)-4H-1-benzopyran-4-one inhibits the reaction [Quercetin results in increased expression of ALPL protein] (PMID 26053266)
- 4-(4-fluorophenyl)-2-(4-hydroxyphenyl)-5-(4-pyridyl)imidazole inhibits the reaction [Quercetin results in increased expression of ALPL protein] (PMID 26053266)
- Quercetin inhibits the reaction [Air Pollutants, Occupational results in decreased activity of ALPL protein] (PMID 37467934)
- Quercetin inhibits the reaction [Air Pollutants, Occupational results in decreased expression of ALPL mRNA] (PMID 37467934)
- Quercetin inhibits the reaction [difenoconazole results in increased activity of ALPL protein] (PMID 28679351)
- Quercetin inhibits the reaction [Doxorubicin results in decreased activity of ALPL protein] (PMID 32810592)
- Quercetin inhibits the reaction [Carbon Tetrachloride results in increased expression of ALT protein] (PMID 28347707)
- 2-(2-amino-3-methoxyphenyl)-4H-1-benzopyran-4-one inhibits the reaction [Quercetin results in increased expression of ANGPT1 mRNA] (PMID 26053266)
- 4-(4-fluorophenyl)-2-(4-hydroxyphenyl)-5-(4-pyridyl)imidazole inhibits the reaction [Quercetin results in increased expression of ANGPT1 mRNA] (PMID 26053266)
- Quercetin inhibits the reaction [[Estradiol co-treated with Progesterone] results in decreased expression of AQP1 mRNA] (PMID 28341573)
- Quercetin inhibits the reaction [Estradiol results in increased expression of AQP1 protein] (PMID 28341573)
- Quercetin promotes the reaction [[Estradiol co-treated with Progesterone] results in increased expression of AQP1 protein] (PMID 28341573)
- Quercetin promotes the reaction [Estradiol results in decreased expression of AQP1 mRNA] (PMID 28341573)
- Quercetin inhibits the reaction [[Estradiol co-treated with Progesterone] results in decreased expression of AQP2 mRNA] (PMID 28341573)
- Quercetin inhibits the reaction [[Estradiol co-treated with Progesterone] results in decreased expression of AQP2 protein] (PMID 28341573)
- Quercetin inhibits the reaction [Estradiol results in increased expression of AQP2 mRNA] (PMID 28341573)
- Quercetin inhibits the reaction [Estradiol results in increased expression of AQP2 protein] (PMID 28341573)
- Quercetin affects the reaction [[Estradiol co-treated with Progesterone] results in increased expression of AQP5 mRNA] (PMID 28341573)
- Quercetin affects the reaction [Estradiol results in decreased expression of AQP5 mRNA] (PMID 28341573)
- Quercetin affects the reaction [Estradiol results in increased expression of AQP5 protein] (PMID 28341573)
- [Quercetin co-treated with Estradiol] affects the expression of AQP7 protein (PMID 28341573)
- Quercetin inhibits the reaction [[Estradiol co-treated with Progesterone] results in increased expression of AQP7 mRNA] (PMID 28341573)
- Quercetin inhibits the reaction [[Estradiol co-treated with Progesterone] results in increased expression of AQP7 protein] (PMID 28341573)
- Quercetin promotes the reaction [Estradiol results in increased expression of AQP7 mRNA] (PMID 28341573)
- [Quercetin co-treated with Bucladesine] results in increased expression of AR mRNA (PMID 23200735)
- Quercetin inhibits the reaction [Atrazine results in increased expression of AR mRNA] (PMID 22372587)
- Quercetin promotes the reaction [Atrazine results in increased expression of AR mRNA] (PMID 23200735)
- Quercetin inhibits the reaction [Hydrogen Peroxide results in increased cleavage of ARHGDIB protein] (PMID 16647178)
- Quercetin inhibits the reaction [Cadmium Chloride results in increased expression of ATF4 mRNA] (PMID 38071864)
- Quercetin inhibits the reaction [Cadmium results in increased expression of ATF4 mRNA] (PMID 35714484)
- Quercetin inhibits the reaction [Cadmium results in increased expression of ATF4 protein] (PMID 35714484)
- Quercetin inhibits the reaction [Cadmium results in increased expression of ATF6 mRNA] (PMID 35714484)
- Quercetin inhibits the reaction [Cadmium results in increased expression of ATF6 protein] (PMID 35714484)
- Quercetin inhibits the reaction [cypermethrin results in increased expression of ATF6 mRNA] (PMID 35876585)
- Quercetin inhibits the reaction [Vincristine results in increased expression of ATF6 mRNA] (PMID 33038355)
- crocin promotes the reaction [Quercetin inhibits the reaction [Blood Glucose results in increased expression of ATG5 protein]] (PMID 33021114)
- Quercetin inhibits the reaction [Blood Glucose results in increased expression of ATG5 protein] (PMID 33021114)
- Quercetin inhibits the reaction [[Vehicle Emissions results in increased abundance of Particulate Matter] which results in increased expression of ATG5 mRNA] (PMID 34751495)
- Quercetin promotes the reaction [crocin inhibits the reaction [Blood Glucose results in increased expression of ATG5 protein]] (PMID 33021114)
- Quercetin inhibits the reaction [Levetiracetam results in decreased expression of ATG7 protein] (PMID 37098359)
- Quercetin inhibits the reaction [Rotenone results in decreased activity of ATP1A1 protein] (PMID 35337893)
- Quercetin inhibits the reaction [aluminum lactate results in decreased expression of ATP6 mRNA] (PMID 26493151)
- Quercetin inhibits the reaction [[Warfarin co-treated with Vitamin K] results in increased expression of AXIN2 mRNA] (PMID 23117658)
- Quercetin inhibits the reaction [Warfarin results in increased expression of AXIN2 mRNA] (PMID 23117658)
- Quercetin inhibits the reaction [Oxygen deficiency results in increased expression of BAD mRNA] (PMID 26476374)
- Quercetin inhibits the reaction [Hydrogen Peroxide results in increased expression of BAK1 protein] (PMID 14505808)
- Quercetin affects the reaction [Glucose affects the expression of BAX protein] (PMID 22524206)
- Quercetin inhibits the reaction [1-Methyl-4-phenylpyridinium results in increased expression of BAX mRNA] (PMID 19466539)
- Quercetin inhibits the reaction [aluminum lactate results in increased expression of BAX protein] (PMID 26944603)
- Quercetin inhibits the reaction [Cadmium Chloride results in increased expression of BAX mRNA] (PMID 38071864)
- Quercetin inhibits the reaction [Cadmium Chloride results in increased expression of BAX protein] (PMID 27389774)
- Quercetin inhibits the reaction [Cadmium results in increased expression of BAX mRNA] (PMID 35714484)
- Quercetin inhibits the reaction [Cadmium results in increased expression of BAX protein] (PMID 35714484)
- Quercetin inhibits the reaction [Chlorodiphenyl (54% Chlorine) results in increased expression of BAX protein] (PMID 23281070)
- Quercetin inhibits the reaction [Chlorpyrifos results in increased expression of BAX protein] (PMID 30990955)
- Quercetin inhibits the reaction [cypermethrin results in increased expression of BAX mRNA] (PMID 35876585)
- Quercetin inhibits the reaction [cypermethrin results in increased expression of BAX protein] (PMID 35876585)
- Quercetin inhibits the reaction [[Dithionite co-treated with Glucose deficiency] results in increased expression of BAX protein] (PMID 21803128)
- Quercetin inhibits the reaction [estradiol 3-benzoate results in increased expression of BAX mRNA] (PMID 24316378)
- Quercetin inhibits the reaction [estradiol 3-benzoate results in increased expression of BAX protein] (PMID 24316378)
- Quercetin inhibits the reaction [Fenitrothion results in increased expression of BAX mRNA] (PMID 32034696)
- Quercetin inhibits the reaction [Fenitrothion results in increased expression of BAX protein] (PMID 32034696, 33439051)
- Quercetin inhibits the reaction [Hydrogen Peroxide results in increased expression of BAX protein] (PMID 27525270)
- Quercetin inhibits the reaction [Oxygen deficiency results in decreased expression of BAX protein] (PMID 26476374)
- Quercetin inhibits the reaction [Oxygen deficiency results in increased expression of BAX mRNA] (PMID 26476374)
- Quercetin inhibits the reaction [Sodium Nitrite results in increased expression of BAX protein] (PMID 28000380)
- Quercetin inhibits the reaction [[TNF protein co-treated with IL1B protein co-treated with IFNG protein] affects the localization of BAX protein] (PMID 23138875)
- Quercetin inhibits the reaction [triptolide affects the expression of BAX protein] (PMID 26277538)
- Quercetin inhibits the reaction [Vincristine results in increased expression of BAX mRNA] (PMID 33038355)
- Quercetin inhibits the reaction [Cadmium Chloride results in increased activity of BCHE protein] (PMID 25064450)
- [1-Methyl-4-phenylpyridinium co-treated with Quercetin] results in increased expression of BCL2 mRNA (PMID 19466539)
- 2-(4-morpholinyl)-8-phenyl-4H-1-benzopyran-4-one inhibits the reaction [Quercetin inhibits the reaction [[Dithionite co-treated with Glucose deficiency] results in decreased expression of BCL2 protein]] (PMID 21803128)
- Quercetin affects the reaction [Glucose affects the expression of BCL2 protein] (PMID 22524206)
- Quercetin inhibits the reaction [aluminum lactate affects the localization of BCL2 protein] (PMID 26944603)
- Quercetin inhibits the reaction [Cadmium Chloride results in decreased expression of BCL2 mRNA] (PMID 38071864)
- Quercetin inhibits the reaction [Cadmium Chloride results in decreased expression of BCL2 protein] (PMID 27389774)
- Quercetin inhibits the reaction [Cadmium results in decreased expression of BCL2 mRNA] (PMID 35714484)
- Quercetin inhibits the reaction [Cadmium results in decreased expression of BCL2 protein] (PMID 35714484)
- Quercetin inhibits the reaction [Chlorodiphenyl (54% Chlorine) results in increased expression of BCL2 mRNA] (PMID 23281070)
- Quercetin inhibits the reaction [Chlorodiphenyl (54% Chlorine) results in increased expression of BCL2 protein] (PMID 23281070)
- Quercetin inhibits the reaction [Chlorpyrifos results in decreased expression of BCL2 protein] (PMID 30990955)
- Quercetin inhibits the reaction [cypermethrin results in decreased expression of BCL2 mRNA] (PMID 35876585)
- Quercetin inhibits the reaction [cypermethrin results in decreased expression of BCL2 protein] (PMID 35876585)
- Quercetin inhibits the reaction [[Dithionite co-treated with Glucose deficiency] results in decreased expression of BCL2 protein] (PMID 21803128)
- Quercetin inhibits the reaction [Doxorubicin results in decreased expression of BCL2 mRNA] (PMID 32810592)
- Quercetin inhibits the reaction [Doxorubicin results in decreased expression of BCL2 protein] (PMID 24902966)
- Quercetin inhibits the reaction [estradiol 3-benzoate results in increased expression of BCL2 mRNA] (PMID 24316378)
- Quercetin inhibits the reaction [estradiol 3-benzoate results in increased expression of BCL2 protein] (PMID 24316378)
- Quercetin inhibits the reaction [Hydrogen Peroxide results in decreased expression of BCL2 protein] (PMID 14505808)
- Quercetin inhibits the reaction [Levetiracetam results in decreased expression of BCL2 protein] (PMID 37098359)
- Quercetin inhibits the reaction [Oxygen deficiency results in decreased expression of BCL2 mRNA] (PMID 26476374)
- Quercetin inhibits the reaction [Oxygen deficiency results in increased expression of BCL2 protein] (PMID 26476374)
- Quercetin inhibits the reaction [Sodium Nitrite results in decreased expression of BCL2 protein] (PMID 28000380)
- Quercetin inhibits the reaction [triptolide affects the expression of BCL2 protein] (PMID 26277538)
- Quercetin inhibits the reaction [Vincristine results in decreased expression of BCL2 mRNA] (PMID 33038355)
- Quercetin inhibits the reaction [Hydrogen Peroxide results in decreased expression of BCL2L1 protein] (PMID 14505808)
- Quercetin inhibits the reaction [Cadmium Chloride results in decreased expression of BDNF protein] (PMID 37460789)
- Quercetin inhibits the reaction [Sodium Fluoride results in decreased expression of BDNF mRNA] (PMID 39613240)
- crocin promotes the reaction [Quercetin inhibits the reaction [Blood Glucose results in increased expression of BECN1 protein]] (PMID 33021114)
- Quercetin inhibits the reaction [Blood Glucose results in increased expression of BECN1 protein] (PMID 33021114)
- Quercetin inhibits the reaction [Blood Glucose results in increased phosphorylation of BECN1 protein] (PMID 33021114)
- Quercetin inhibits the reaction [Rotenone results in decreased expression of BECN1 protein] (PMID 27252111)
- Quercetin inhibits the reaction [[Vehicle Emissions results in increased abundance of Particulate Matter] which results in increased expression of BECN1 mRNA] (PMID 34751495)
- Quercetin promotes the reaction [crocin inhibits the reaction [Blood Glucose results in increased expression of BECN1 protein]] (PMID 33021114)
- 2-(2-amino-3-methoxyphenyl)-4H-1-benzopyran-4-one inhibits the reaction [Quercetin results in increased expression of BGLAP mRNA] (PMID 26053266)
- 2-(2-amino-3-methoxyphenyl)-4H-1-benzopyran-4-one inhibits the reaction [Quercetin results in increased expression of BGLAP protein] (PMID 26136938)
- 4-(4-fluorophenyl)-2-(4-hydroxyphenyl)-5-(4-pyridyl)imidazole inhibits the reaction [Quercetin results in increased expression of BGLAP mRNA] (PMID 26053266)
- [pyrazolanthrone co-treated with SB 203580 co-treated with 2-(2-amino-3-methoxyphenyl)-4H-1-benzopyran-4-one] inhibits the reaction [Quercetin results in increased expression of BGLAP protein] (PMID 26136938)
- pyrazolanthrone inhibits the reaction [Quercetin results in increased expression of BGLAP protein] (PMID 26136938)
- Quercetin affects the reaction [Hydrogen Peroxide affects the reaction [[beta-glycerophosphoric acid co-treated with Ascorbic Acid co-treated with Dexamethasone] affects the expression of BGLAP mRNA]] (PMID 27028516)
- Quercetin inhibits the reaction [Doxorubicin results in increased expression of BGLAP protein] (PMID 32810592)
- Quercetin inhibits the reaction [[Warfarin co-treated with Vitamin K] results in increased expression of BGLAP mRNA] (PMID 23117658)
